GRB10: innate immunity interactions
Curated in InnateDB. Organism: Homo sapiens.

- APP physically associates with GRB10 (physical association). protein array, PMID 21832049